# SAM regulon

Organism: Bacillus licheniformis DSM 13
Source: RegPrecise 3
Regulator type: RNA regulatory element
Size: 25 genes in 10 operons
Method: comparative genomics reconstruction; positions are relative to the first gene's start codon

Regulated operons:
- cysH-cysP-sat-cysC-cysG-sirB-sirC. Element: ACTTATCAAGAGCGG... at -572 (score 85.9). Genes: cysH (BLi01778): Phosphoadenylyl-sulfate reductase [thioredoxin] (EC 1.8.4.8) / Adenylyl-sulfate reductase [thioredoxin] (EC 1.8.4.10); cysP (BLi01779): Sulfate permease, Pit-type; sat (BLi01780): Sulfate adenylyltransferase, dissimilatory-type (EC 2.7.7.4); cysC (BLi01781): Adenylylsulfate kinase (EC 2.7.1.25); cysG (BLi01782): Uroporphyrinogen-III methyltransferase (EC 2.1.1.107); sirB (BLi01783): Sirohydrochlorin ferrochelatase (EC 4.99.1.4); sirC (BLi01784): Siroheme synthase / Precorrin-2 oxidase (EC 1.3.1.76).
- mtnK-mtnA. Element: TCTCTTATCGAGAGT... at -229 (score 76.9). Genes: mtnK (BLi01512): 5-methylthioribose kinase (EC 2.7.1.100); mtnA (BLi01511): Methylthioribose-1-phosphate isomerase (EC 5.3.1.23).
- mtnW-mtnX-mtnD. Element: TCTTATCAAGAGCAG... at -156 (score 84.1). Genes: mtnW (BLi01515): 2,3-diketo-5-methylthiopentyl-1-phosphate enolase; mtnX (BLi01516): 2-hydroxy-3-keto-5-methylthiopentenyl-1-phosphate phosphatase; mtnD (BLi01517): 1,2-dihydroxy-3-keto-5-methylthiopentene dioxygenase (EC 1.13.11.54).
- metK. Element: ACTCTTATCCCGAGC... at -471 (score 71.6). Genes: metK (BLi03196): S-adenosylmethionine synthetase (EC 2.5.1.6).
- metN3-metP3-metQ3. Element: TCTTATTCAGAGAGG... at -213 (score 72). Genes: metN3 (BLi00972): Methionine ABC transporter ATP-binding protein; metP3 (BLi00973): Methionine ABC transporter permease protein; metQ3 (BLi00974): Methionine ABC transporter substrate-binding protein.
- metE2. Element: CCTTATCAAGAGTGG... at -182 (score 94.1). Genes: metE2 (BLi04187): Putative methionine synthase II (cobalamin-independent).
- metQ1. Element: CAGCTTATAAAGAGA... at -165 (score 85.2). Genes: metQ1 (BLi03178): Methionine ABC transporter substrate-binding protein.
- metI-metC. Element: TCTTATCACGAGAGG... at -141 (score 92.8). Genes: metI (BLi01289): Cystathionine gamma-synthase (EC 2.5.1.48); metC (BLi01290): Cystathionine beta-lyase (EC 4.4.1.8).
- metN-metP-metQ. Element: TCTCTTATCCAGAGA... at -225 (score 93.7). Genes: metN (BLi03457): Methionine ABC transporter ATP-binding protein; metP (BLi03456): Methionine ABC transporter permease protein; metQ (BLi03455): Methionine ABC transporter substrate-binding protein.
- metF-metH. Element: GTTCTTATCAAGAGA... at -193 (score 99.2). Genes: metF (BLi01193): 5,10-methylenetetrahydrofolate reductase (EC 1.5.1.20) / Homolog of homocysteine-binding domain; metH (BLi01192): 5-methyltetrahydrofolate--homocysteine methyltransferase (EC 2.1.1.13).

Biological process: Methionine biosynthesis
Effector: S-adenosylmethionine
Regulator family: RF00162
Regulog: SAM - Bacillales
